SynGO synapse annotation of Gripap1
Organism: Rattus norvegicus
Type: Gene Ontology causal activity model
Rationale: The data in figure 5 shows the involvement of GRASP-1 (GRIPAP1) in the transport of postsynaptic RER into the spine.. Experimental description: from M&M; "Primary hippocampal cultures were prepared from embryonic day 18 (E18) rat brains" "Anti-GRASP-1 (#5285) was generated by immunizing rabbits with GST-GRASP-1(1-378) and used for immuno electronmicroscopy." "The rat GRASP-1 (accession NM_053807) smartpool siRNA (cat# L-096315-01) was from Dharmacon". NCBI GenBank accession NM_053807 confirms GRASP-1 streetname refers to gene GRIPAP1. "GRASP-1 truncation constructs and GRASP-1 mutant lacking aa280-300 were made with PCR from full-length GRASP-1 cDNA 1 [28]. GRASP-1* rescue constructs were prepared by a PCR-based strategy to introduce four silent substitutions in the target site. The target sequence GCTCTCTGAGAAATTGAAA was modified into GCTTTCGGAAAAGTTGAAA." Nucleotide BLAST of this sequence confirmed this is gene GRIPAP1.

Annotated activities:
1. activity of Gripap1 [RNAi, cell-based assay, confocal microscopy: PMID 20098723]
   part of: regulation of recycling endosome localization within postsynapse (occurs in glutamatergic synapse (part of hippocampal formation)) [PMID 20098723]

Gene products: Gripap1